Working model for the role of the mechanistic target of rapamycin complex 1 (mTORC1) and its regulated macroautophagy in the induction of cardiomyocyte necroptosis by large doses of isoproterenol (ISO)
mTORC1 hyperactivation and resultant suppression of macroautophagy contribute to the induction of cardiomyocyte necroptosis by catecholamine surges. Mingqi Cai, et al. Physiol Rep. 2024 Mar;12(5). PMC10915131, F6

A working model for the role of the mechanistic target of rapamycin complex 1 (mTORC1) and its regulated macroautophagy in the induction of cardiomyocyte necroptosis by large doses of isoproterenol (ISO). It is posited that β‐adrenergic receptor stimulation by ISO activates myocardial mTORC1 signaling, which inhibits macroautophagy in part through suppression of TFEB signaling, which in turn promotes the activation of the necroptotic pathway. Dotted lines depict other potential but not tested pathways

Automatic matches of the figure's words to Homo sapiens gene names (unchecked): MLKL, RIPK3, TFEB, RIPK1
